icosapentaenoate biosynthesis II (6-desaturase, mammals)

Organisms with evidence: Homo sapiens, Saccharomyces cerevisiae, Ostreococcus tauri, Mortierella alpina, Physcomitrium patens
Source: MetaCyc
The source copy stores no step order; order and directions below are inferred from shared metabolites.

Identifier: PWY-7049
Synonyms: eicosapentaenoic acid biosynthesis II; eicosapentaenoate biosynthesis II (metazoa); iicosapentaenoic acid biosynthesis II
Pathway class: Icosapentaenoate Biosynthesis
Expected taxonomic range: Metazoa; Fungi

Reactions in order:
1. α-linolenate + ATP + coenzyme A => α-linolenoyl-CoA + diphosphate + AMP (EC 6.2.1.3; LINOLENOYL-RXN)
   enzyme: α-linolenate—CoA ligase [Homo sapiens], encoded by ACSL1 (P33121)
   enzyme: acyl-CoA synthetase [Saccharomyces cerevisiae], encoded by FAA2 (YER015W); located in peroxisomal membrane
2. α-linolenoyl-CoA + oxygen + 2 ferrocytochrome b5 + 2 H+ => stearidonoyl-CoA + 2 H2O + 2 ferricytochrome b5 (EC 1.14.19.3; RXN-13426)
   enzyme: α-linolenoyl-CoA 6-desaturase [Ostreococcus tauri], encoded by d6 (Q4JDG7)
   enzyme: α-linolenoyl-CoA 6-desaturase [Homo sapiens], encoded by FADS2 (O95864); located in endoplasmic reticulum membrane, plasma membrane (sensu Animalia)
3. malonyl-CoA + stearidonoyl-CoA + H+ => (8Z,11Z,14Z,17Z)-3-oxoicosatetraenoyl-CoA + coenzyme A + CO2 (EC 2.3.1.-; RXN-16019)
   enzyme: 3-oxo-dihomo γ-linolenoyl-CoA synthase [Mortierella alpina], encoded by GLELO (A9ZLZ4)
   enzyme: 3-oxo-icosatetraenoyl-CoA synthase [Homo sapiens], encoded by ELOVL5 (PRO0530); located in membrane
   enzyme: 3-oxo-icosatetraenoyl-CoA synthase, gene not recorded (protein C18 Δ6-polyunsaturated fatty acyl-CoA elongase)
   enzyme: 3-oxo-icosatetraenoyl-CoA synthase [Physcomitrella patens], encoded by PSE1; located in endoplasmic reticulum
4. (8Z,11Z,14Z,17Z)-3-oxoicosatetraenoyl-CoA + NAD(P)H + H+ => (3R,8Z,11Z,14Z,17Z)-3-hydroxyicosatetraenoyl-CoA + NAD(P)+ (EC 1.1.1.330; RXN-16020)
   no enzyme is linked to this step in the database
5. (3R,8Z,11Z,14Z,17Z)-3-hydroxyicosatetraenoyl-CoA => (2E,8Z,11Z,14Z,17Z)-icosapentaenoyl-CoA + H2O (EC 4.2.1.134; RXN-16021)
   no enzyme is linked to this step in the database
6. (2E,8Z,11Z,14Z,17Z)-icosapentaenoyl-CoA + a reduced unknown electron carrier => (8Z,11Z,14Z,17Z)-icosatetraenoyl-CoA + an oxidized unknown electron carrier (EC 1.3.1.93; RXN-16022)
   no enzyme is linked to this step in the database
7. (8Z,11Z,14Z,17Z)-icosatetraenoyl-CoA + oxygen + 2 ferrocytochrome b5 + 2 H+ => (5Z,8Z,11Z,14Z,17Z)-icosapentaenoyl-CoA + 2 H2O + 2 ferricytochrome b5 (EC 1.14.19.44; RXN-13429)
   enzyme: icosatetraenoyl-CoA 5-desaturase [Homo sapiens], encoded by FADS1 (O60427)

Genes (8): ACSL1, FAA2, d6, FADS2, GLELO, ELOVL5, PSE1, FADS1
